Organism: Homo sapiens

Regulation collected from pathway and interaction resources:
1. F2 (Prothrombin) activates [this gene product] [CellChatDB, CellPhoneDB, CellTalkDB, EMBRACE, Fantom5, HINT, HPMR, HPRD, Ramilowski2015, SIGNOR, STRING, Wang, connectomeDB2020, iTALK; PMID 1273221212732210, 12732212, 22318735]
2. DAPK3 (Death-associated protein kinase 3) acts on [this gene product] [PhosphoPoint, SPIKE; PMID 12917339]
3. F2RL2 (Proteinase-activated receptor 3) activates [this gene product] [HPRD, Wang; PMID 10766244]
4. Signalling regulators without a cited paper, each activates [this gene product]: CTSG [CellChatDB, CellPhoneDB, Wang]; GZMA, PLG, PRSS1, PRSS2, PRSS3 [CellChatDB, Wang]; SQSTM1 [Wang]
5. GATA2 (Endothelial transcription factor GATA-2) induces transcription of [this gene product] [ORegAnno, DoRothEA confidence D; PMID 22951020]

Intercellular roles and location: cell surface, extracellular, plasma membrane, plasma membrane transmembrane, receptor, transmembrane

Target: F2RL3
Identifier: Q96RI0
Protein name: Proteinase-activated receptor 4